Pathway figure: Nucleic acid-sensing pathways and their evasion by SARS-CoV-2 during COVID-19 infection
Paper: Nucleic Acid-Sensing Pathways During SARS-CoV-2 Infection: Expectations versus Reality. Bushra Mdkhana, et al. J Inflamm Res. 2021;14:199-216. PMC7847386, F1
Automatic matches of the figure's words to Homo sapiens gene names (unchecked): ACE2, NLRP3, ENDOU, TLR8, TLR3, TLR7, RIGI, CGAS, MYD88, MAVS, TBK1, IL1B, IRF3, IRF7, GSDMD

Caption: Nucleic acid-sensing pathways and their evasion by SARS-CoV-2 during COVID-19 infection. The nucleic acid-sensing pathways within the innate immune system recognizes the pathogen-associated molecular patterns (PAMPs) comprising of viral nucleic acids and other viral intermediates including single-stranded RNA (ssRNA) or double-stranded RNA (dsRNA), via distinct pattern recognition receptors (PRRs). The RNA-sensing arm is activated by RNA viruses such as SARS-CoV-2, while DNA-sensing is triggered by host genome released as byproducts of viral reproduction and tissue injury. These receptors include toll‐like receptor (TLR), RIG‐I‐like receptor (RLR), C‐type lectin‐like receptors (CLmin) as well as certain cytoplasmic free‐molecule receptors, such as stimulator of interferon genes (STING), cyclic GMP-AMP synthase (cGAS), and NOD‐like receptor (NLR). Coronaviruses (CoVs) which are typically ssRNA viruses, form dsRNA during their replicative stage. While ssRNA can be detected by TLR7 or TLR8 and potentially RIG-I and PKR, dsRNA engages TLR3 in the endosome and RIG-I, MDA5, and PKR in the cytosol. The cGAS-STING pathway is incapable of directly sensing RNA of CoVs; however, they are likely to get activated by danger-associated molecular patterns (DAMP) signals, such as mitochondrial DNA (mtDNA), released as a result of CoV infection. These PRRs initiate a signaling cascade culminating in primarily type I interferon (IFN-α/β) and inflammatory cytokine production (IL-6 and IL-1β). The presence of low innate antiviral defenses to SARS-CoV-2 suggests the presence of effective evasion mechanisms by SARS-CoV-2 to escape immune surveillance. SARS-CoV-2 is suggested to suppress IFN-I response by means of similar mechanisms as used by SARS-CoV-1, namely Nsp1, Nsp3d/PLpro, Nsp7, Nsp15/EndoU, Nsp16, ORF3, ORF6, ORF8, ORF9b, M, and N.
